MNXR186979: reaction in the MetaNetX namespace

Reaction: NADH + Trans-D3-cis-D5-dodecenoyl-ACPs = O-[S-(5Z-dodecenoylpantetheine)-4'-phosphoryl]-L-serine residue + NAD(+)
Mass and charge balanced.
Compounds:
- NADH (MNXM10; chebi:57945), C21H27N7O14P2, charge -2, SMILES NC(=O)C1=CN([C@@H]2O[C@H](COP(=O)([O-])OP(=O)([O-])OC[C@H]3O[C@@H](N4C=NC5=C4N=CN=C5N)[C@H](O)[C@@H]3O)[C@@H](O)[C@H]2O)C=CC1
- Trans-D3-cis-D5-dodecenoyl-ACPs (MNXM728014; seedM:cpd28275), C26H44N3O9PS*2, charge 0, SMILES [*][NH2+][C@@H](COP(=O)([O-])OCC(C)(C)[C@@H](O)C(=O)NCCC(=O)NCCSC(=O)/C=C/C/C=C\CCCCCC)C([*])=O
- O-[S-(5Z-dodecenoylpantetheine)-4'-phosphoryl]-L-serine residue (MNXM11092; chebi:138414), C26H45N3O9PS*2, charge -1, SMILES [*]N[C@@H](COP(=O)([O-])OCC(C)(C)[C@@H](O)C(=O)NCCC(=O)NCCSC(=O)CCC/C=C\CCCCCC)C([*])=O
- NAD(+) (MNXM8; chebi:57540), C21H26N7O14P2, charge -1, SMILES NC(=O)C1=CC=C[N+]([C@@H]2O[C@H](COP(=O)([O-])OP(=O)([O-])OC[C@H]3O[C@@H](N4C=NC5=C4N=CN=C5N)[C@H](O)[C@@H]3O)[C@@H](O)[C@H]2O)=C1

The same reaction in each source database:
- ModelSEED rxn46627: NAD + H+ + Cis-Delta5-dodecenoyl-ACPs = NADH + Trans-D3-cis-D5-dodecenoyl-ACPs
